Pathway: 1-deoxy-D-xylulose 5-phosphate biosynthesis
Organism: Xanthomonas euvesicatoria pv. vesicatoria (strain 85-10) (Xanthomonas campestris pv. vesicatoria)

Class: Metabolic intermediate biosynthesis

Sub-pathway: 1-deoxy-D-xylulose 5-phosphate from D-glyceraldehyde 3-phosphate and pyruvate
Step 1 of 1: 1-deoxy-D-xylulose-5-phosphate synthase, gene dxs (XCV2764), UniProt Q3BRW8, EC 2.2.1.7
  D-glyceraldehyde 3-phosphate + pyruvate + H(+) = 1-deoxy-D-xylulose 5-phosphate + CO2 [RHEA:12605]
  Cofactors: Mg(2+), thiamine diphosphate
  Evidence for the pathway: by sequence model
